NCR2
Type: protein
Organism: Homo sapiens
Identifier: O95944
Protein name: Natural cytotoxicity triggering receptor 2

Curated causal relations that act on it:
KMT2E (Histone reader KMT2E) up-regulates the activity of NCR2 by binding.
  Evidence (PMID 23958951; Homo sapiens, leukemia cell line): We identify natural cytotoxicity receptor NKp44 (NKp44L), a novel isoform of the mixed-lineage leukemia-5 protein, as a cellular ligand for NKp44. Unlike the other MLL family members, NKp44L is excluded from the nucleus, but expressed at the cell-surface level; its subcellular localization is being associated with the presence of a specific C-terminal motif. Strikingly, NKp44L has not been detected on circulating cells isolated from healthy individuals, but it is expressed on a large panel of the tumor and transformed cells.

KMT2E (Histone reader KMT2E) up-regulates the activity of NCR2 by binding.
  Evidence (PMID 23958951; Homo sapiens, leukemia cell line): We identify natural cytotoxicity receptor NKp44 (NKp44L), a novel isoform of the mixed-lineage leukemia-5 protein, as a cellular ligand for NKp44. Unlike the other MLL family members, NKp44L is excluded from the nucleus, but expressed at the cell-surface level; its subcellular localization is being associated with the presence of a specific C-terminal motif. Strikingly, NKp44L has not been detected on circulating cells isolated from healthy individuals, but it is expressed on a large panel of the tumor and transformed cells.

PCNA (DNA sliding clamp PCNA) down-regulates the activity of NCR2 by binding.
  Evidence (PMID 22021614; Homo sapiens): NK cells play an important role in the early immune response to cancer. The NKp44 activating receptor is the only natural cytotoxicity receptor that is expressed exclusively by primate NK cells, yet its cellular ligands remain largely unknown.